6-Methoxy-alpha-pyrufuran
KEGG compound C08761

[Properties]
* Formula: C16H16O6
* Exact mass: 304.0947
* Mol weight: 304.29

[Cross-references]
* CAS: 167278-44-6
* PubChem: 10954
* KNApSAcK: C00002401
* NIKKAJI: J674.582B
